A lipid-related gene of Arabidopsis thaliana (LIPID MAPS Proteome Database).

GO function: endopeptidase activity (IDA); serine-type endopeptidase activity (IEA)
GO process: hyperosmotic response (IMP); hyperosmotic salinity response (IMP); lipid metabolic process (IBA); proteolysis (IDA)
GO component: Golgi apparatus (IDA)
Domains: Peptidase S8, subtilisin, His-active site; Peptidase S8, subtilisin, Ser-active site; Peptidase S8, subtilisin-related; Peptidase S8/S53 domain

The entry described above is S1P, SITE-1 protease (Arabidopsis thaliana).